Pathway: coenzyme A biosynthesis
Organism: Petrotoga mobilis (strain DSM 10674 / SJ95)

Class: Cofactor biosynthesis

Sub-pathway: CoA from (R)-pantothenate
Step 1 of 5: Type III pantothenate kinase, gene coaX (Pmob_1772), UniProt A9BIX4, EC 2.7.1.33
  (R)-pantothenate + ATP = (R)-4'-phosphopantothenate + ADP + H(+) [RHEA:16373]
  Cofactors: NH4(+), K(+)
  Location: Cytoplasm
  Function: Catalyzes the phosphorylation of pantothenate (Pan), the first step in CoA biosynthesis.
  Evidence for the pathway: by sequence model
Step 4 of 5: Phosphopantetheine adenylyltransferase, gene coaD (Pmob_1719), UniProt A9BIS4, EC 2.7.7.3
  (R)-4'-phosphopantetheine + ATP + H(+) = 3'-dephospho-CoA + diphosphate [RHEA:19801]
  Cofactors: Mg(2+)
  Location: Cytoplasm
  Evidence for the pathway: by sequence model
